Automatic matches of the figure's words to Homo sapiens gene names (unchecked): TG, GPAT4, LPA, DGAT1, DGAT2

Caption: In hepatocytes, free fatty acids (FAs) obtained from the plasma or de novo synthesis are activated to form fatty acyl-CoAs by long-chain acyl-CoA synthetases (ACSLs). At the mitochondria, Them2 selectively hydrolyzes plasma-derived long-chain acyl-CoA. Under fasting conditions, newly-formed FAs may be directed to mitochondrial ACSLs, which in turn traffic fatty acyl-CoAs towards the glycerol-3-phosphate pathway for diacylglycerol acyltransferase 1 (DGAT1)-mediated triglyceride (TG) synthesis. Newly-formed TGs are then packaged into very-low density lipoprotein (VLDL) particles and secreted into plasma. By this mechanism, Them2 sustains the export of triglycerides from the liver into plasma during fasting. In the setting of overnutrition (not shown) when the flux of FA from adipose tissue to the liver and rates of hepatic de novo lipogenesis are high, Them2-mediated increases in VLDL production rates may serve to mitigate, at least in part, the intrahepatic accumulation of excess TG. Relative magnitude of flux is represented by line thickness.
Paper: Thioesterase Superfamily Member 2 Promotes Hepatic VLDL Secretion by Channeling Fatty Acids into Triglyceride Biosynthesis. Michele Alves-Bezerra, et al. Hepatology. ;70(2):496-510. PMC6551314, F8
Pathway figure: Proposed model for the role of Them2 in hepatic VLDL secretion
